E-Cadherin (Cadherin-1, CDH1, UniProt P12830)

Organism: Homo sapiens

Reactions it takes part in
TGF-beta receptor type-1 + Vinculin + E-Cadherin => MMP-9 + Vimentin + E-Cadherin
TGF-beta receptor type-1 + Vinculin + E-Cadherin => MMP-9 + Vimentin; catalysed by 	 3,4-dihydroxy 2-butanone 4-phosphate synthase
TGF-beta receptor type-1 + Vinculin + E-Cadherin => MMP-9 + Vimentin

Regulation
TGF-beta receptor type-1 activates (+) E-Cadherin

Function
E-Cad/CTF2 promotes non-amyloidogenic degradation of Abeta precursors. Has a strong inhibitory effect on APP C99 and C83 production